HNRNPA0: pathway-derived functional interactions
Reactome functional interaction network. Organism: Homo sapiens.

- HNRNPA0 is acted on by [expression control] JUND.
- HNRNPA0 is functionally linked, without direction, to [same complex] ALYREF, AQR, BCAS2, BUD31, CCAR1, CD2BP2, CDC40, CDC5L, CHERP, CLP1, CPSF1, CPSF2, CPSF3, CPSF4, CPSF6, CPSF7, CRNKL1, CSTF1, CSTF2, CSTF2T, CSTF3, CTNNBL1, CWC15, CWC22, CWC25, CWC27, DDX23, DDX42, DDX46, DDX5, DHX15, DHX16, DHX38, DHX9, DNAJC8, EFTUD2, EIF4A3, ELAVL1, ELAVL2, FIP1L1, FUS, GPKOW, GTF2F1, GTF2F2, HNRNPA1, HNRNPA2B1, HNRNPA3, HNRNPC, HNRNPD, HNRNPF, HNRNPH1, HNRNPH2, HNRNPK, HNRNPL, HNRNPM, HNRNPR, HNRNPU, HNRNPUL1, HSPA8, ISY1, NCBP1, NCBP2, NUDT21, PABPN1, PAPOLA, PCBP1, PCBP2, PCF11, PHF5A, PLRG1, POLR2A, POLR2B, POLR2C, POLR2D, POLR2E, POLR2F, POLR2G, POLR2H, POLR2I, POLR2J, POLR2K, POLR2L, PPIE, PPIL1, PQBP1, PRCC, PRPF19, PRPF6, PRPF8, PTBP1, PUF60, RBM17, RBM22, RBM5, RBMX, RNPS1, SF3A1, SF3A2, SF3A3, SF3B1, SF3B2, SF3B3, SF3B4, SF3B5, SF3B6, SMNDC1, SNRNP200, SNRNP40, SNRPA1, SNRPB, SNRPB2, SNRPD1, SNRPD2, SNRPD3, SNRPE, SNRPF, SNRPG, SNRPN, SNW1, SRRM1, SRRM2, SRRT, SRSF1, SRSF11, SRSF2, SRSF3, SRSF4, SRSF5, SRSF6, SRSF7, SRSF9, SUGP1, SYMPK, TXNL4A, U2AF1, U2AF1L4, U2AF2, U2SURP, WBP11, WDR33, XAB2, YBX1.